Candidate Homo sapiens genes, from OCR of the figure and alias matching: PKD2, PKD1, TSC1, GLS, CFTR, HK2, LDHA

Caption: Signaling pathways driving metabolic reprogramming in ADPKD. The schematic summarizes the major signaling pathways involved in metabolic reprogramming in ADPKD. The loss of polycystin function due to PKD1/PKD2 mutations disrupts primary ciliary calcium signaling, resulting in cAMP accumulation and protein kinase A (PKA) activation. PKA, through the downstream activation of CFTR and the MEK/ERK pathway, promotes fluid secretion and epithelial cell proliferation, while modulating glucose and lipid metabolism. Concurrently, PI3K/Akt pathway activation and TSC1/2 complex inhibition lead to mTORC1 hyperactivation, which enhances glycolysis, lipogenesis, and protein synthesis and inhibits autophagy, ultimately impairing mitochondrial function. Activation of the Ras/ERK and Wnt pathways induces c-Myc, which upregulates key metabolic enzymes, such as hexokinase 2 (HK2), lactate dehydrogenase A (LDHA), and glutaminase (GLS), driving aerobic glycolysis and glutaminolysis. Mitochondrial dysfunction and increased ROS production stabilize HIF-1α, further promoting glycolytic flux via GLUT1, HK2, PFK1, PKM2, and LDHA upregulation. An excess of ROS also accelerates the degradation of NRF2, weakening antioxidant defense and exacerbating oxidative metabolic stress; these converging pathways orchestrate a profound shift in metabolic programming, fueling cystic cell growth, fluid secretion, and disease progression in ADPKD. PKA, protein kinase A; CFTR, cystic fibrosis transmembrane conductance regulator; ERK, extracellular signal-regulated kinase; PI3K, phosphoinositide 3-kinase; mTORC1, mechanistic target of rapamycin complex 1; TSC1/2, tuberous sclerosis complexes 1 and 2; HK2, hexokinase 2; LDHA, lactate dehydrogenase A; GLS, glutaminase; ROS, reactive oxygen species; HIF-1α, hypoxia-inducible factor 1-alpha; NRF2, nuclear factor erythroid 2-related factor 2
Paper: Metabolic Reprogramming in Autosomal Dominant Polycystic Kidney Disease: Role in Cystogenesis and Novel Therapeutic Approaches. Jingyuan Gao, et al. Biomedicines. 2025 Jul;13(7). PMC12292442, F1
Pathway figure: Signaling pathways driving metabolic reprogramming in ADPKD
